Arsenic (part 7 of 8)
Mus musculus, Comparative Toxicogenomics Database, MeSH D001151

- Arsenic results in increased inflammatory response, in Colon (PMID 39317010)
- [Arsenic results in increased inflammatory response] which results in increased lymphocyte migration, in Colon (PMID 39317010)
- [Dietary Fats co-treated with Arsenic] results in increased inflammatory response, in Lung (PMID 29741077)
- [sodium arsenite results in increased abundance of Arsenic] which results in increased inflammatory response, in Lung, Macrophages (PMID 30889423)
- [sodium arsenite results in increased abundance of Arsenic] which results in increased inflammatory response, in Spleen, Macrophages (PMID 30889423)
- [sodium arsenite results in increased abundance of Arsenic] which results in increased inflammatory response, in Spleen, Lymphocytes (PMID 30889423)
- [sodium arsenite results in increased abundance of Arsenic] which affects intestinal epithelial cell maturation, in Intestine, Small, Epithelial Cells, Stromal Cells (PMID 38310360)
- [Arsenic co-treated with Fluorides] affects iron ion homeostasis, in Liver (PMID 38676876)
- [[Arsenic co-treated with Fluorides] affects iron ion homeostasis] which results in increased abundance of Iron, in Liver (PMID 38676876)
- salvianolic acid A inhibits the reaction [[[sodium arsenite results in increased abundance of Arsenic] which affects iron ion homeostasis] which results in increased abundance of Iron], in Tissues (PMID 37879473)
- [sodium arsenite results in increased abundance of Arsenic] which affects iron ion homeostasis, in Tissues (PMID 37879473)
- [[sodium arsenite results in increased abundance of Arsenic] which affects iron ion homeostasis] which results in increased abundance of Iron, in Tissues (PMID 37879473)
- [Arsenic co-treated with Tetradecanoylphorbol Acetate co-treated with 9,10-Dimethyl-1,2-benzanthracene] results in decreased keratinocyte proliferation, in Keratinocytes (PMID 38299738)
- [[Arsenic co-treated with Tetradecanoylphorbol Acetate co-treated with 9,10-Dimethyl-1,2-benzanthracene] results in decreased keratinocyte proliferation] which results in decreased expression of KRT5 protein, in Keratinocytes (PMID 38299738)
- [sodium arsenite results in increased abundance of Arsenic] promotes the reaction [[[Sodium Fluoride results in increased abundance of Fluorides] which results in decreased plasma membrane organization] which results in increased lactate dehydrogenase activity], in Leydig Cells, Cell Line, Extracellular Fluid (PMID 35714946)
- [[sodium arsenite results in increased abundance of Arsenic] which results in decreased plasma membrane organization] which results in increased lactate dehydrogenase activity, in Leydig Cells, Cell Line, Extracellular Fluid (PMID 35714946)
- [[sodium arsenite results in increased abundance of Arsenic] which results in decreased plasma membrane organization] which results in increased lactate dehydrogenase activity, in Sertoli Cells, Cell Line (PMID 35714946)
- [Sodium Fluoride results in increased abundance of Fluorides] promotes the reaction [[[sodium arsenite results in increased abundance of Arsenic] which results in decreased plasma membrane organization] which results in increased lactate dehydrogenase activity], in Leydig Cells, Cell Line, Extracellular Fluid (PMID 35714946)
- [Sodium Fluoride results in increased abundance of Fluorides] promotes the reaction [[[sodium arsenite results in increased abundance of Arsenic] which results in decreased plasma membrane organization] which results in increased lactate dehydrogenase activity], in Sertoli Cells, Cell Line (PMID 35714946)
- [Cadmium co-treated with Arsenic co-treated with Mercury co-treated with Diclofenac co-treated with flumequine] affects lactose metabolic process, in Plasma (PMID 38945390)
- [[Cadmium co-treated with Arsenic co-treated with Mercury co-treated with Diclofenac co-treated with flumequine] affects lactose metabolic process] which results in increased abundance of Lactose, in Plasma (PMID 38945390)
- Sodium Selenite inhibits the reaction [[[Cadmium co-treated with Arsenic co-treated with Mercury co-treated with Diclofenac co-treated with flumequine] affects lactose metabolic process] which results in increased abundance of Lactose], in Plasma (PMID 38945390)
- [Arsenic co-treated with Fluorides] results in increased L-alanine:2-oxoglutarate aminotransferase activity, in Serum (PMID 38676876)
- [[Arsenic co-treated with Fluorides] results in increased L-alanine:2-oxoglutarate aminotransferase activity] which results in increased activity of GPT protein, in Serum (PMID 38676876)
- Arsenic results in increased L-alanine:2-oxoglutarate aminotransferase activity, in Serum (PMID 38676876)
- [Arsenic results in increased L-alanine:2-oxoglutarate aminotransferase activity] which results in increased activity of GPT protein, in Serum (PMID 38676876)
- Glutathione inhibits the reaction [[sodium arsenite results in increased abundance of Arsenic] which results in increased L-aspartate:2-oxoglutarate aminotransferase activity], in Serum (PMID 36689145)
- [sodium arsenite results in increased abundance of Arsenic] which results in increased L-aspartate:2-oxoglutarate aminotransferase activity, in Serum (PMID 36689145)
- Minocycline inhibits the reaction [[sodium arsenite results in increased abundance of Arsenic] which results in decreased learning] (PMID 35351628)
- [sodium arsenite results in increased abundance of Arsenic] which results in decreased learning (PMID 35351628)
- Arsenic results in increased leukocyte migration involved in inflammatory response, in Liver (PMID 39317010)
- [Cadmium co-treated with Arsenic co-treated with Mercury co-treated with Diclofenac co-treated with flumequine] results in increased leukocyte migration involved in inflammatory response, in Liver, Capillaries (PMID 38945390)
- ferulic acid inhibits the reaction [[sodium arsenite results in increased abundance of Arsenic] which results in increased leukocyte migration involved in inflammatory response], in Colon, Mucous Membrane (PMID 38881217)
- Glutathione inhibits the reaction [[sodium arsenite results in increased abundance of Arsenic] which results in increased leukocyte migration involved in inflammatory response], in Liver (PMID 36689145)
- [sodium arsenite results in increased abundance of Arsenic] which results in increased leukocyte migration involved in inflammatory response, in Lung, Neutrophils (PMID 30889423)
- [sodium arsenite results in increased abundance of Arsenic] which results in increased leukocyte migration involved in inflammatory response, in Lung, Lymphocytes (PMID 30889423)
- [sodium arsenite results in increased abundance of Arsenic] which results in increased leukocyte migration involved in inflammatory response, in Liver (PMID 36689145)
- [sodium arsenite results in increased abundance of Arsenic] which results in increased leukocyte migration involved in inflammatory response, in Colon, Mucous Membrane (PMID 38881217)
- Sodium Selenite inhibits the reaction [[Cadmium co-treated with Arsenic co-treated with Mercury co-treated with Diclofenac co-treated with flumequine] results in increased leukocyte migration involved in inflammatory response], in Liver, Capillaries (PMID 38945390)
- Arsenic promotes the reaction [Dietary Fats results in increased lipid catabolic process], in Lung (PMID 29741077)
- Arsenic results in increased lipid catabolic process, in Thymus Gland, Thymocytes (PMID 27289040)
- Arsenic results in increased lipid catabolic process, in Lung (PMID 29741077)
- Arsenic results in increased lipid catabolic process, in Adipocytes (PMID 39098089)
- epigallocatechin gallate inhibits the reaction [[[sodium arsenite results in increased abundance of Arsenic] which affects lipid catabolic process] which results in increased abundance of Lipid Peroxides], in Liver (PMID 31350662)
- epigallocatechin gallate inhibits the reaction [[[sodium arsenite results in increased abundance of Arsenic] which affects lipid catabolic process] which results in increased abundance of Lipid Peroxides], in Kidney (PMID 31350662)
- Phloretin inhibits the reaction [[[sodium arsenite co-treated with Arsenic] affects lipid catabolic process] which results in increased abundance of Malondialdehyde], in Testis (PMID 33410021)
- [[sodium arsenite co-treated with Arsenic] affects lipid catabolic process] which results in increased abundance of Malondialdehyde, in Testis (PMID 33410021)
- [sodium arsenite results in increased abundance of Arsenic] promotes the reaction [[[Sodium Fluoride results in increased abundance of Fluorides] which affects lipid catabolic process] which results in increased abundance of Malondialdehyde], in Leydig Cells, Cell Line (PMID 35714946)
- [sodium arsenite results in increased abundance of Arsenic] promotes the reaction [[[Sodium Fluoride results in increased abundance of Fluorides] which affects lipid catabolic process] which results in increased abundance of Malondialdehyde], in Sertoli Cells, Cell Line (PMID 35714946)
- [sodium arsenite results in increased abundance of Arsenic] which affects lipid catabolic process, in Testis (PMID 33410021)
- [sodium arsenite results in increased abundance of Arsenic] which affects lipid catabolic process, in Liver (PMID 31350662)
- [sodium arsenite results in increased abundance of Arsenic] which affects lipid catabolic process, in Kidney (PMID 31350662, 33148380)
- [sodium arsenite results in increased abundance of Arsenic] which affects lipid catabolic process, in Leydig Cells, Cell Line (PMID 35714946)
- [sodium arsenite results in increased abundance of Arsenic] which affects lipid catabolic process, in Sertoli Cells, Cell Line (PMID 35714946)
- [[sodium arsenite results in increased abundance of Arsenic] which affects lipid catabolic process] which results in increased abundance of Lipid Peroxides, in Liver (PMID 31350662)
- [[sodium arsenite results in increased abundance of Arsenic] which affects lipid catabolic process] which results in increased abundance of Lipid Peroxides, in Kidney (PMID 31350662)
- [[sodium arsenite results in increased abundance of Arsenic] which affects lipid catabolic process] which results in increased abundance of Malondialdehyde, in Kidney (PMID 33148380)
- [[sodium arsenite results in increased abundance of Arsenic] which affects lipid catabolic process] which results in increased abundance of Malondialdehyde, in Leydig Cells, Cell Line (PMID 35714946)
- [[sodium arsenite results in increased abundance of Arsenic] which affects lipid catabolic process] which results in increased abundance of Malondialdehyde, in Sertoli Cells, Cell Line (PMID 35714946)
- [[sodium arsenite results in increased abundance of Arsenic] which co-treated with biochanin A] affects lipid catabolic process, in Kidney (PMID 33410021)
- [[sodium arsenite results in increased abundance of Arsenic] which co-treated with biochanin A] affects lipid catabolic process, in Lung (PMID 33410021)
- [[[sodium arsenite results in increased abundance of Arsenic] which co-treated with biochanin A] affects lipid catabolic process] which results in decreased abundance of Malondialdehyde, in Kidney (PMID 33410021)
- [[[sodium arsenite results in increased abundance of Arsenic] which co-treated with biochanin A] affects lipid catabolic process] which results in decreased abundance of Malondialdehyde, in Lung (PMID 33410021)
- [[sodium arsenite results in increased abundance of Arsenic] which co-treated with epigallocatechin gallate] affects lipid catabolic process, in Kidney (PMID 33410021)
- [[sodium arsenite results in increased abundance of Arsenic] which co-treated with epigallocatechin gallate] affects lipid catabolic process, in Lung (PMID 33410021)
- [[[sodium arsenite results in increased abundance of Arsenic] which co-treated with epigallocatechin gallate] affects lipid catabolic process] which results in decreased abundance of Malondialdehyde, in Kidney (PMID 33410021)
- [[[sodium arsenite results in increased abundance of Arsenic] which co-treated with epigallocatechin gallate] affects lipid catabolic process] which results in decreased abundance of Malondialdehyde, in Lung (PMID 33410021)
- [[sodium arsenite results in increased abundance of Arsenic] which co-treated with Phloretin] affects lipid catabolic process, in Liver (PMID 33410021)
- [[[sodium arsenite results in increased abundance of Arsenic] which co-treated with Phloretin] affects lipid catabolic process] which results in decreased abundance of Malondialdehyde, in Liver (PMID 33410021)
- Arsenic results in decreased lipid droplet formation, in Liver (PMID 39317010)
- Arsenic results in increased lipid droplet formation, in Liver (PMID 36463740)
- Arsenic results in increased lipid oxidation, in Liver (PMID 39317010)
- Arsenic results in increased lipid oxidation, in Plasma (PMID 36669534)
- Arsenic results in increased lipid oxidation, in Heart (PMID 36669534)
- Arsenic results in increased lipid oxidation, in Lung (PMID 38723480)
- [Arsenic results in increased lipid oxidation] which results in increased abundance of Malondialdehyde, in Plasma (PMID 36669534)
- [Arsenic results in increased lipid oxidation] which results in increased abundance of Malondialdehyde, in Heart (PMID 36669534)
- [Arsenic results in increased lipid oxidation] which results in increased abundance of Malondialdehyde, in Liver (PMID 39317010)
- [Arsenic results in increased lipid oxidation] which results in increased abundance of Malondialdehyde, in Lung (PMID 38723480)
- [Cadmium co-treated with Arsenic co-treated with Mercury co-treated with Diclofenac co-treated with flumequine] affects lipid oxidation, in Liver (PMID 38945390)
- [[Cadmium co-treated with Arsenic co-treated with Mercury co-treated with Diclofenac co-treated with flumequine] affects lipid oxidation] which results in decreased abundance of Malondialdehyde, in Liver (PMID 38945390)
- ferulic acid inhibits the reaction [[[sodium arsenite results in increased abundance of Arsenic] which results in increased lipid oxidation] which results in increased abundance of Malondialdehyde], in Colon (PMID 38881217)
- FTO protein inhibits the reaction [[Arsenic results in increased lipid oxidation] which results in increased abundance of Malondialdehyde], in Lung (PMID 38723480)
- Glutathione inhibits the reaction [[[sodium arsenite results in increased abundance of Arsenic] which results in increased lipid oxidation] which results in increased abundance of Malondialdehyde], in Serum (PMID 36689145)
- Metformin inhibits the reaction [[[sodium arsenate results in increased abundance of Arsenic] which results in increased lipid oxidation] which results in increased abundance of Malondialdehyde], in Serum (PMID 37759824)
- Resveratrol inhibits the reaction [[[sodium arsenate results in increased abundance of Arsenic] which results in increased lipid oxidation] which results in increased abundance of Malondialdehyde], in Serum (PMID 37759824)
- salvianolic acid A inhibits the reaction [[[sodium arsenite results in increased abundance of Arsenic] which results in increased lipid oxidation] which results in increased abundance of Malondialdehyde], in Tissues (PMID 37879473)
- [sodium arsenate results in increased abundance of Arsenic] which results in increased lipid oxidation (PMID 37759824)
- [[sodium arsenate results in increased abundance of Arsenic] which results in increased lipid oxidation] which results in increased abundance of Malondialdehyde, in Serum (PMID 37759824)
- [sodium arsenite results in increased abundance of Arsenic] which results in increased lipid oxidation, in Serum (PMID 36689145)
- [sodium arsenite results in increased abundance of Arsenic] which results in increased lipid oxidation, in Colon (PMID 38881217)
- [sodium arsenite results in increased abundance of Arsenic] which results in increased lipid oxidation, in Tissues (PMID 37879473)
- [[sodium arsenite results in increased abundance of Arsenic] which results in increased lipid oxidation] which results in increased abundance of Malondialdehyde, in Serum (PMID 36689145)
- [[sodium arsenite results in increased abundance of Arsenic] which results in increased lipid oxidation] which results in increased abundance of Malondialdehyde, in Colon (PMID 38881217)
- [[sodium arsenite results in increased abundance of Arsenic] which results in increased lipid oxidation] which results in increased abundance of Malondialdehyde, in Tissues (PMID 37879473)
- Sodium Selenite inhibits the reaction [[[Cadmium co-treated with Arsenic co-treated with Mercury co-treated with Diclofenac co-treated with flumequine] affects lipid oxidation] which results in decreased abundance of Malondialdehyde], in Liver (PMID 38945390)
- [[IFNG protein affects macrophage activation] affects the susceptibility to [sodium arsenite results in increased abundance of Arsenic]] which affects regulation of gene expression, in Bone Marrow, Macrophages, Cells, Cultured (PMID 36617169)
- [[IL4 protein affects macrophage activation] affects the susceptibility to [sodium arsenite results in increased abundance of Arsenic]] which affects regulation of gene expression, in Bone Marrow, Macrophages, Cells, Cultured (PMID 36617169)
- [sodium arsenite results in increased abundance of Arsenic] which affects macrophage activation, in Bone Marrow, Macrophages, Cells, Cultured (PMID 36617169)
- [[sodium arsenite results in increased abundance of Arsenic] which affects macrophage activation] which affects regulation of gene expression, in Bone Marrow, Macrophages, Cells, Cultured (PMID 36617169)
- [sodium arsenite results in increased abundance of Arsenic] which results in increased macrophage migration, in Lung, Macrophages (PMID 30889423)
- Arsenic affects maintenance of protein location in cell, in Intestine, Large, Epithelial Cells (PMID 31309260)
- [Arsenic affects maintenance of protein location in cell] which affects the localization of CLDN1 protein, in Intestine, Large, Epithelial Cells, Membranes (PMID 31309260)
- [Arsenic affects regulation of mitochondrial membrane permeability] which results in increased membrane depolarization, in Hepatocytes, Cells, Cultured, Mitochondria (PMID 36117518)
- Arsenic results in increased membrane depolarization, in Hepatocytes, Cells, Cultured, Mitochondria (PMID 36117518)
- Arsenic affects memory, in Cerebral Cortex (PMID 37482551)
- [Arsenic co-treated with Fluorides] affects memory, in Cerebral Cortex (PMID 37482551)
- Minocycline inhibits the reaction [[sodium arsenite results in increased abundance of Arsenic] which results in decreased memory] (PMID 35351628)
- [sodium arsenite results in increased abundance of Arsenic] which results in decreased memory (PMID 35351628)
- Arsenic affects metabolic process, in Plasma (PMID 37131019)
- [Arsenic affects metabolic process] which affects the abundance of Tryptophan, in Plasma (PMID 37131019)
- [LEPR protein affects the susceptibility to Arsenic] which affects metabolic process, in Plasma (PMID 37131019)
- [[LEPR protein affects the susceptibility to Arsenic] which affects metabolic process] which affects the abundance of 3,5-di-tert-butyl-4-hydroxybenzaldehyde, in Plasma (PMID 37131019)
- [[LEPR protein affects the susceptibility to Arsenic] which affects metabolic process] which affects the abundance of Tryptophan, in Plasma (PMID 37131019)
- [sodium arsenite results in increased abundance of Arsenic] which affects microglia development, in Brain (PMID 35777461)
- [[sodium arsenite results in increased abundance of Arsenic] which results in decreased expression of ARG1 mRNA] which affects microglia development, in Brain (PMID 35777461)
- [[sodium arsenite results in increased abundance of Arsenic] which results in decreased expression of MRC1 mRNA] which affects microglia development, in Brain (PMID 35777461)
- [[sodium arsenite results in increased abundance of Arsenic] which results in increased expression of CD86 mRNA] which affects microglia development, in Brain (PMID 35777461)
- [[sodium arsenite results in increased abundance of Arsenic] which results in increased expression of IL6 mRNA] which affects microglia development, in Brain (PMID 35777461)
- [[sodium arsenite results in increased abundance of Arsenic] which results in increased expression of TNF mRNA] which affects microglia development, in Brain (PMID 35777461)
- [[sodium arsenite results in increased abundance of Arsenic] which results in increased expression of AIF1 mRNA] which results in increased microglial cell activation, in Brain (PMID 35777461)
- [sodium arsenite results in increased abundance of Arsenic] which results in increased microglial cell activation, in Brain (PMID 35777461)
- [[sodium arsenite results in increased abundance of Arsenic] which results in increased expression of CSF1R mRNA] which results in increased microglial cell proliferation, in Brain (PMID 35777461)
- [sodium arsenite results in increased abundance of Arsenic] which results in increased microglial cell proliferation, in Brain (PMID 35777461)
- epigallocatechin gallate inhibits the reaction [[sodium arsenite results in increased abundance of Arsenic] which results in increased micronucleus organization], in Bone Marrow Cells (PMID 31350662)
- [sodium arsenite results in increased abundance of Arsenic] which results in increased micronucleus organization, in Bone Marrow Cells (PMID 31350662)
- [Arsenic co-treated with Fluorides] results in decreased mitochondrial DNA replication, in Liver (PMID 38676876)
- Arsenic results in increased mitochondrial DNA replication, in Liver (PMID 38676876)
- arginyl-2,'6'-dimethyltyrosyl-lysyl-phenylalaninamide inhibits the reaction [[[Arsenic results in decreased mitochondrion morphogenesis] which affects regulation of extracellular matrix constituent secretion] which results in increased negative regulation of muscle cell differentiation], in Hindlimb, Muscle, Skeletal, Fibroblasts, Mitochondria, Extracellular Matrix (PMID 32647881)
- [[Arsenic results in decreased mitochondrion morphogenesis] which affects regulation of extracellular matrix constituent secretion] which results in increased negative regulation of muscle cell differentiation, in Hindlimb, Muscle, Skeletal, Fibroblasts, Mitochondria, Extracellular Matrix (PMID 32647881)
- salvianolic acid A affects the reaction [[sodium arsenite results in increased abundance of Arsenic] which affects mitochondrion organization], in Kidney, Mitochondria (PMID 37879473)
- [sodium arsenite results in increased abundance of Arsenic] which affects mitochondrion organization, in Kidney, Mitochondria (PMID 37879473)
- [sodium arsenite results in increased abundance of Arsenic] which results in decreased mitochondrion organization, in Sertoli Cells, Cell Line, Transformed, Mitochondria (PMID 38157908)
- Arsenic results in increased mRNA methylation, in Lung (PMID 38723480)
- [Arsenic results in increased mRNA methylation] which results in increased abundance of N-methyladenosine, in Lung (PMID 38723480)
- rhein promotes the reaction [[Arsenic results in increased mRNA methylation] which results in increased abundance of N-methyladenosine], in Lung (PMID 38723480)
- [[sodium arsenite results in increased abundance of Arsenic] which results in decreased skeletal muscle tissue regeneration] which results in decreased muscle cell development, in Muscle, Skeletal, Cells, Cultured (PMID 37527016)
- Arsenic results in decreased myoblast differentiation, in Myoblasts, Cell Line (PMID 32159786)
- RTKI cpd inhibits the reaction [Arsenic results in decreased myoblast differentiation], in Myoblasts, Cell Line (PMID 32159786)
- Arsenic results in increased myoblast proliferation, in Myoblasts, Cell Line (PMID 32159786)
- [Cadmium co-treated with Arsenic co-treated with Mercury co-treated with Diclofenac co-treated with flumequine] affects NADP metabolic process, in Liver (PMID 38945390)
- [[Cadmium co-treated with Arsenic co-treated with Mercury co-treated with Diclofenac co-treated with flumequine] affects NADP metabolic process] which results in increased abundance of NADP, in Liver (PMID 38945390)
- [Sodium Selenite co-treated with Cadmium co-treated with Arsenic co-treated with Mercury co-treated with Diclofenac co-treated with flumequine] affects NADP metabolic process, in Liver (PMID 38945390)
- [[Sodium Selenite co-treated with Cadmium co-treated with Arsenic co-treated with Mercury co-treated with Diclofenac co-treated with flumequine] affects NADP metabolic process] which results in increased abundance of NADP, in Liver (PMID 38945390)
- Arsenic results in increased necrotic cell death, in Liver (PMID 39317010)
- Arsenic results in increased negative regulation of histone H3-K27 trimethylation, in Cell Line, Tumor (PMID 22843710)
- BMI1 protein promotes the reaction [Arsenic results in increased negative regulation of histone H3-K27 trimethylation], in Cell Line, Tumor (PMID 22843710)
- SUZ12 protein promotes the reaction [Arsenic results in increased negative regulation of histone H3-K27 trimethylation], in Cell Line, Tumor (PMID 22843710)
- Arsenic results in increased negative regulation of immune effector process, in T-Lymphocytes (PMID 34953898)
- Arsenic results in increased negative regulation of lysosomal membrane permeability, in Hepatocytes, Cells, Cultured, Lysosomes (PMID 36117518)
- bafilomycin A inhibits the reaction [Arsenic results in increased negative regulation of lysosomal membrane permeability], in Hepatocytes, Cells, Cultured, Lysosomes (PMID 36117518)
- Chloroquine promotes the reaction [Arsenic results in increased negative regulation of lysosomal membrane permeability], in Hepatocytes, Cells, Cultured, Lysosomes (PMID 36117518)
- arginyl-2,'6'-dimethyltyrosyl-lysyl-phenylalaninamide inhibits the reaction [[[[Arsenic results in increased expression of NOTCH1 protein] which results in increased expression of DLL4 protein] which results in increased positive regulation of Notch signaling pathway] which results in increased negative regulation of muscle cell differentiation], in Hindlimb, Muscle, Skeletal, Fibroblasts, Extracellular Matrix (PMID 32647881)
- [[[Arsenic results in increased expression of NOTCH1 protein] which results in increased expression of DLL4 protein] which results in increased positive regulation of Notch signaling pathway] which results in increased negative regulation of muscle cell differentiation, in Hindlimb, Muscle, Skeletal, Fibroblasts, Extracellular Matrix (PMID 32647881)
- [sodium arsenite results in increased abundance of Arsenic] which affects neutrophil homeostasis, in Intestine, Small, Neutrophils (PMID 38310360)
- Arsenic results in increased nitric oxide biosynthetic process, in Thymus Gland, Thymocytes (PMID 27289040)
- Minocycline inhibits the reaction [[[sodium arsenite results in increased abundance of Arsenic] which affects nitric oxide metabolic process] which results in increased secretion of Nitric Oxide], in Brain, Microglia (PMID 35351628)
- [sodium arsenite results in increased abundance of Arsenic] which affects nitric oxide metabolic process, in Brain, Microglia (PMID 35351628, 35777461)
- [[sodium arsenite results in increased abundance of Arsenic] which affects nitric oxide metabolic process] which results in increased abundance of Nitric Oxide, in Brain, Microglia (PMID 35777461)
